MNXR112157: 2-aminobut-2-enoate aminohydrolase (spontaneous)

Reaction: (Z)-2-aminobutenoic acid (MNXM1368149) + H2O (WATER) = 2-oxobutanoate (MNXM159) + NH4(+) (MNXM729302)
Mass and charge balanced.
Compounds:
- (Z)-2-aminobutenoic acid (MNXM1368149; chebi:18820), C4H7NO2, charge 0, SMILES C/C=C(\N)C(=O)O
- H2O (WATER; mnx:WATER), H2O, charge 0, SMILES [H]O[H]
- 2-oxobutanoate (MNXM159; chebi:16763), C4H5O3, charge -1, SMILES CCC(=O)C(=O)[O-]
- NH4(+) (MNXM729302; chebi:28938), H4N, charge 1, SMILES [H][N+]([H])([H])[H]
EC numbers: 4.4.1.1 (cystathionine gamma-lyase); 4.4.1.11 (methionine gamma-lyase); 4.4.1.2 (homocysteine desulfhydrase)

The same reaction in each source database:
- KEGG R08637 (2-aminobut-2-enoate aminohydrolase (spontaneous)): 2-Aminobut-2-enoate + H2O <=> 2-Oxobutanoate + Ammonia
- ModelSEED rxn14167 (2-Aminobut-2-enoate aminohydrolase (spontaneous); R08637): H2O + 2-Aminobut-2-enoate = NH3 + 2-Oxobutyrate
